Glutathionyl-hydroquinone reductase YqjG (yqjG, b3102, UniProt P42620)

Organism: Escherichia coli K-12 MG1655
EC: 1.8.5.7
General function: oxidoreductase activity
Specific function: Catalyzes glutathione (GSH)-dependent reduction of glutathionyl-hydroquinones (GS-HQs) to the corresponding hydroquinones. Can use a variety of GS-HQs as substrates, such as GS-p-hydroquinone (GS-HQ), GS-hydroxy-p-hydroquinone (GS-HHQ), GS-methyl-p-hydroquinone (GS-MHQ), GS-menadiol, and GS-trichloro-p-hydroquinone (GS-TriCH). Also displays GSH-dependent disulfide-bond reduction activity toward HED (2-hydroxyethyl disulfide), and is able to catalyze DMA (dimethylarsinate) reduction. Exhibits no GSH transferase activity with 1-chloro-2,4-dinitrobenzene (CDNB).

Gene Ontology
Function: oxidoreductase activity